acetoin degradation (MetaCyc pathway; reactions matched in BKMS-react)

- no enzyme assigned: acetoin + [acetoin dehydrogenase E2 protein] N6-lipoyl-L-lysine = [acetoin dehydrogenase E2 protein] N6-S-acetyldihydrolipoyl-L-lysine + acetaldehyde
   note: natural substrates, protein
   ids: MetaCyc RXN-22435
- no enzyme assigned: acetyl-CoA + [acetoin dehydrogenase E2 protein] N6-dihydrolipoyl-L-lysine = coenzyme A + [acetoin dehydrogenase E2 protein] N6-S-acetyldihydrolipoyl-L-lysine
   note: natural substrates, protein
   ids: MetaCyc RXN-22436
- no enzyme assigned: [acetoin dehydrogenase E2 protein] N6-dihydrolipoyl-L-lysine + NAD+ = [acetoin dehydrogenase E2 protein] N6-lipoyl-L-lysine + NADH + H+
   note: A flavoprotein (FAD). A component of the multienzyme 2-oxoacid dehydrogenase complexes. In the pyruvate dehydrogenase complex, it binds to the core of |FRAME: RXN0-1133 "EC 2.3.1.12, dihydrolipoyllysine-residue acetyltransferase"|, and catalyses oxidation of its dihydrolipoyl groups. It plays a similar role in the oxoglutarate and 3-methyl-2-oxobutanoate dehydrogenase complexes. Another substrate is the dihydrolipoyl group in the H-protein of the glycine-cleavage system (click here for diagram), in which it acts, together with |FRAME: GCVP-RXN "EC 1.4.4.2, glycine dehydrogenase (decarboxylating)"|, and |FRAME: GCVT-RXN "EC 2.1.2.10, aminomethyltransferase"|, to break down glycine. It can also use free dihydrolipoate, dihydrolipoamide or dihydrolipoyllysine as substrate. This enzyme was first shown to catalyse the oxidation of NADH by methylene blue; this activity was called diaphorase. The glycine cleavage system is composed of four components that only loosely associate: the P protein (|FRAME: GCVP-RXN "EC 1.4.4.2"|), the T protein (|FRAME: GCVT-RXN "EC 2.1.2.10"|), the L protein (|FRAME: 1.8.1.4-RXN "EC 1.8.1.4"|) and the lipoyl-bearing H protein |CITS: [15642479]|.; natural substrates, protein
   ids: MetaCyc RXN-22437
Gene names in square brackets are Swiss-Prot proteins with that EC number.